MNXR118927: acyl-CoA oxidase

Reaction: (2E, 4E)-undeca-2,4-dienoyl-CoA + H2O2 = 4-trans-undecenoyl-CoA + O2
Mass and charge balanced.
Compounds:
- (2E, 4E)-undeca-2,4-dienoyl-CoA (MNXM147374; metacycM:CPD-15661), C32H48N7O17P3S, charge -4, SMILES CCCCCC/C=C/C=C/C(=O)SCCNC(=O)CCNC(=O)[C@H](O)C(C)(C)COP(=O)([O-])OP(=O)([O-])OC[C@H]1O[C@@H](N2C=NC3=C2N=CN=C3N)[C@H](O)[C@@H]1OP(=O)([O-])[O-]
- H2O2 (MNXM732620; chebi:16240), H2O2, charge 0, SMILES [H]OO[H]
- 4-trans-undecenoyl-CoA (MNXM147840; metacycM:CPD-15677), C32H50N7O17P3S, charge -4, SMILES CCCCCC/C=C/CCC(=O)SCCNC(=O)CCNC(=O)[C@H](O)C(C)(C)COP(=O)([O-])OP(=O)([O-])OC[C@H]1O[C@@H](N2C=NC3=C2N=CN=C3N)[C@H](O)[C@@H]1OP(=O)([O-])[O-]
- O2 (MNXM735438; chebi:15379), O2, charge 0, SMILES O=O
EC numbers: 1.3.3.6 (acyl-CoA oxidase)

The same reaction in each source database:
- MetaCyc RXN-14789: 4-trans-undecenoyl-CoA + dioxygen => (2E, 4E)-undeca-2,4-dienoyl-CoA + hydrogen peroxide
- ModelSEED rxn42864: O2 + 4-trans-undecenoyl-CoA = H2O2 + 2-trans, 4-trans-undecadienoyl-CoA
